MNXR156180: Epoxyqueuosine reductase

Reaction: Epoxyquenosine34 tRNA (MNXM1092956) + NADPH (MNXM738702) = Quenosine34 tRNA (MNXM1094087) + NADP(+) (MNXM5) + H2O (WATER)
Not balanced or not checked.

The same reaction in each source database:
- BiGG EPXQR (Epoxyqueuosine reductase): H2O H2O + Nicotinamide adenine dinucleotide phosphate + Quenosine34 tRNA = H+ + Nicotinamide adenine dinucleotide phosphate - reduced + Epoxyquenosine34 tRNA
